4-Nitrocatechol (cpd01510) in ModelSEED biochemistry

formula C6H5NO4, charge 0, mass 154.0; SMILES O=[N+]([O-])c1ccc(O)c(O)c1; InChIKey XJNPNXSISMKQEX-UHFFFAOYSA-N

Synonyms: 2-hydroxy-4-nitrobenzen-1-olate; 2-hydroxy-4-nitrophenolate; 4-nitrocatechol-1-ate

KEGG C02235; MetaCyc CPD-158; ChEBI 57730

Formed in:
- NADH + O2 + H+ + PNP => H2O + NAD + 4-Nitrocatechol (rxn02165, EC 1.14.13.29)
- NADPH + O2 + H+ + PNP => H2O + NADP + 4-Nitrocatechol (rxn41768, EC 1.14.13.29)
- NADH + O2 + H+ + 1,4-dinitrobenzene => NAD + Nitrite + 4-Nitrocatechol (rxn44961)
- NADH + O2 + H+ + 1,3-dinitrobenzene => NAD + Nitrite + 4-Nitrocatechol (rxn46664)
- H2O + 4-nitrocatecholsulfate => Sulfate + H+ + 4-Nitrocatechol (rxn59494)
Consumed in:
- O2 + 4 H+ + 4-Nitrocatechol => H2O + Nitrite + Hydroxyquinol (rxn03577, EC 1.14.-.-)
- O2 + 4-Nitrocatechol + NADH-P-OR-NOP <=> H2O + Nitrite + Hydroxybenzoquinone + NAD-P-OR-NOP (rxn22276, EC 1.14.13.166)
- H2O + 4-Nitrocatechol <=> Nitrite + Hydroxyquinol (rxn25119)
- NADPH + O2 + 4-Nitrocatechol => H2O + NADP + Nitrite + Hydroxybenzoquinone (rxn37098)
- NADH + O2 + 4-Nitrocatechol => H2O + NAD + Nitrite + Hydroxybenzoquinone (rxn37099)